EC 1.21.3.2: columbamine oxidase

Reaction catalysed:
- 2 columbamine + O2 = 2 berberine + 2 H2O
Other names: berberine synthase
Comments:
- Oxidation of the O-methoxyphenol structure forms the methylenedioxy group of berberine.
- Formerly EC 1.1.3.26.
Class: Oxidoreductases (EC 1.-.-.-) > Catalyzing the reaction X-H + Y-H = 'X-Y' (EC 1.21.-.-) > With oxygen as acceptor (EC 1.21.3.-)
Rhea reactions: 2 columbamine + O2 = 2 berberine + 2 H2O (RHEA:23564)
